Organism: Oryctolagus cuniculus
Source: PhosphoSitePlus regulatory sites

Modified sites with a known effect (2):
- T56 phosphorylation: RAGETRFtDTRKDEQ | domain GTP_EFTU | function: activity, inhibited | PMID 8386634
- T58 phosphorylation: GETRFTDtRKDEQER | domain GTP_EFTU | function: activity, inhibited | PMID 8386634

Protein: EEF2 (eukaryotic translation elongation factor 2)
Protein type: Translation; Translation elongation
UniProt: P55823
